Nandrolone cyclotate (USAN)
KEGG drug D05116

## Properties
Formula: C28H38O3
Exact mass: 422.2821
Mol weight: 422.60

## Efficacy
Anabolic, Androgen receptor agonist

## Targets
NR3C4 (AR)

## Class
Hormonal agent
DG01590  Androgen receptor agonist
DG01605  Anabolic steroid

## Classification
Anatomical Therapeutic Chemical (ATC) classification > A ALIMENTARY TRACT AND METABOLISM > A14 ANABOLIC AGENTS FOR SYSTEMIC USE > A14A ANABOLIC STEROIDS > A14AB Estren derivatives > A14AB01 Nandrolone
Anatomical Therapeutic Chemical (ATC) classification > S SENSORY ORGANS > S01 OPHTHALMOLOGICALS > S01X OTHER OPHTHALMOLOGICALS > S01XA Other ophthalmologicals > S01XA11 Nandrolone
Drug groups > Hormonal agent > DG01590  Androgen receptor agonist > DG01605  Anabolic steroid > DG00142  Nandrolone
Target-based classification of drugs > Nuclear receptors > Estrogen like receptors > 3-Ketosteroid receptor > NR3C4 (AR)

## Comment
Estren derivative
ATC code: A14AB01 S01XA11
Chemical structure group: DG00142

## Cross-references
CAS: 22263-51-0
PubChem: 47206841
LigandBox: D05116
NIKKAJI: J11.415D
